Biosynthesis pathway of glutathione (GSH) from amino acid precursors
Role of Glutathione in Cancer: From Mechanisms to Therapies. Luke Kennedy, et al. Biomolecules. 2020 Oct;10(10):1429. PMC7600400, F5

Biosynthesis pathway of glutathione (GSH) from amino acid precursors. GSH is synthesized in two consecutive ATP-dependent reactions within the cytosol coupled with GSH degradation to its constituent amino acids via 5-oxoproline and cysteinyl glycine, which forms the GSH cycle. Precursor sources are indicated by green arrows. GSH synthesis is regulated through inhibition of GCLC by GSH. GCLC, glutathione cysteine ligase (GCL) catalytic subunit; GCLM, glutathione cysteine ligase (GCL) modifier subunit; GS, glutathione synthase. Further explanation of synthesis processes is provided in the text.

Automatic matches of the figure's words to Mus musculus gene names (unchecked): Gclm, Gclc, gs, Gs
